Kinetic measurements of one enzymatic reaction
Homo sapiens: N-acylneuraminate-9-phosphatase (EC 3.1.3.29), NANP (Q8TBE9). Source: Identification of the sequence encoding N-acetylneuraminate-9-phosphate phosphatase (PMID 16237198).
  forward direction
  values for wildtype polyHis tagged, pH 7.4, 37.0 °C: kcat/Km(O-Phospho-L-serine) 47 M^-1 s^-1
Lupinus luteus: acid phosphatase (EC 3.1.3.2). Source: Purification and characterization of acid phosphatase from yellow lupin (Lupinus luteus) seeds (PMID 9300805).
  forward direction; tissue seed; rate law Michaelis-Menten; recombinant; pH 5.4, 30 °C; Km(O-Phospho-L-serine) 0.00087 ± 0.0002 M, Vmax 0.01982 ± 0.001467 katal g^-1, Vmax/Km(O-Phospho-L-serine) 22.78 katal M^-1 g^-1

Reaction: H2O + O-Phospho-L-serine <-> Phosphate + Serine (SABIO-RK)